# Multiple mitochondrial dysfunctions syndrome
KEGG disease H01894
Category: Inherited metabolic disorder, Mitochondrial disease

Multiple mitochondrial dysfunctions syndrome (MMDS) is a severe autosomal recessive disease with onset in early infancy. Pathogenic variations in genes encoding several components of the Fe-S cluster biogenesis machinery are already implicated in causing five types of MMDS. All MMDSs share variable neurodevelopmental delay, regression, seizures, lactic acidosis and leukodystrophy resulting in early death of affected individuals.

Genes
* (MMDS1) NFU1 (NFU1 iron-sulfur cluster scaffold)
* (MMDS2) BOLA3 (bolA family member 3)
* (MMDS3) IBA57 (iron-sulfur cluster assembly factor IBA57)
* (MMDS4) ISCA2 (iron-sulfur cluster assembly 2)
* (MMDS5) ISCA1 (iron-sulfur cluster assembly 1)
* (MMDS6) PMPCB (peptidase, mitochondrial processing subunit beta)
* (MMDS7) GCSH (glycine cleavage system protein H)
* (MMDS9B) FDXR (ferredoxin reductase)
* (MMDS10) CIAO1 (cytosolic iron-sulfur assembly component 1)

Networks
* Glycine, serine and arginine metabolism (nt06033)

Parent group
* Mitochondrial disease

Classification
* Human diseases in ICD-11 classification > 05 Endocrine, nutritional or metabolic diseases > Metabolic disorders > Inborn errors of metabolism > 5C53  Inborn errors of energy metabolism
* Pathway-based classification of diseases > Amino acid metabolism > nt06033  Glycine, serine and arginine metabolism

Cross-references
* ICD-11: 5C53.2Y
* MeSH: C565304
* OMIM: 605711 614299 615330 616370 617613 617954 620423 620887 620960

References
* Invernizzi F et al. Cavitating leukoencephalopathy with multiple mitochondrial dysfunction syndrome and NFU1 mutations. Front Genet 5:412 (2014) PMID:25477904 [NFU1]
* Cameron JM et al. Mutations in iron-sulfur cluster scaffold genes NFU1 and BOLA3 cause a fatal deficiency of multiple respiratory chain and 2-oxoacid dehydrogenase enzymes. Am J Hum Genet 89:486-95 (2011) PMID:21944046 [MMDS1 MMDS2]
* Ajit Bolar N et al. Mutation of the iron-sulfur cluster assembly gene IBA57 causes severe myopathy and encephalopathy. Hum Mol Genet 22:2590-602 (2013) PMID:23462291 [MMDS3]
* Al-Hassnan ZN et al. ISCA2 mutation causes infantile neurodegenerative mitochondrial disorder. J Med Genet 52:186-94 (2015) PMID:25539947 [MMDS4]
* Shukla A et al. Homozygous p.(Glu87Lys) variant in ISCA1 is associated with a multiple mitochondrial dysfunctions syndrome. J Hum Genet 62:723-727 (2017) PMID:28356563 [MMDS5]
* Vogtle FN et al. Mutations in PMPCB Encoding the Catalytic Subunit of the Mitochondrial Presequence Protease Cause Neurodegeneration in Early Childhood. Am J Hum Genet 102:557-573 (2018) PMID:29576218 [MMDS6]
* Majethia P et al. Biallelic start loss variant, c.1A > G in GCSH is associated with variant nonketotic hyperglycinemia. Clin Genet 100:201-205 (2021) PMID:33890291 [MMDS7]
* Peng Y et al. Biallelic mutations in the ferredoxin reductase gene cause novel mitochondriopathy with optic atrophy. Hum Mol Genet 26:4937-4950 (2017) PMID:29040572 [MMDS9B]
* Maio N et al. CIAO1 loss of function causes a neuromuscular disorder with compromise of nucleocytoplasmic Fe-S enzymes. J Clin Invest 134:179559 (2024) PMID:38950322 [MMDS10]
